Carotenoid biosynthesis: steps and enzymes across species

Class: Isoprenoid biosynthesis. Curated in 1 organisms.

Members:
- Xylulose kinase 2 (EC 2.7.1.17), 1 protein: D-xylulose + ATP = D-xylulose 5-phosphate + ADP + H(+)
